Menaquinone biosynthesis in Cereibacter sphaeroides (strain KD131 / KCTC 12085) (Rhodobacter sphaeroides)

Class: Quinol/quinone metabolism

Sub-pathway: menaquinol from 1,4-dihydroxy-2-naphthoate
Step 2 of 2: Ubiquinone/menaquinone biosynthesis C-methyltransferase UbiE, gene ubiE (RSKD131_2738), UniProt B9KQJ8, EC 2.1.1.163, 2.1.1.201
  a 2-demethylmenaquinol + S-adenosyl-L-methionine = a menaquinol + S-adenosyl-L-homocysteine + H(+) [RHEA:42640]
  a 2-methoxy-6-(all-trans-polyprenyl)benzene-1,4-diol + S-adenosyl-L-methionine = a 5-methoxy-2-methyl-3-(all-trans-polyprenyl)benzene-1,4-diol + S-adenosyl-L-homocysteine + H(+) [RHEA:28286]
  Evidence for the pathway: by sequence model
